Picric Acid Family: biotransformation pathway (enviPath, EAWAG-BBD)

Picric acid (2,4,6-Trinitrophenol), a derivative of phenol, is a yellow solid. Picric acid is mainly used in manufacture of explosives and as an intermediate in dye manufacturing. Both 2,4,6-trinitrophenol and 2,4-dinitrophenol are found in the waste streams released into the environment by aniline production plants. The three nitro groups of picric acid create a highly positive redox potential that is susceptible to reductive rather than oxidative processes. An initial reductive attack on the aromatic ring converts picric acid to the hydride-TNP Meisenheimer complex. In Rhodococcus (opacus) erythropolis HL PM-1 ([http://www.ncbi.nlm.nih.gov/pubmed/1444408|Lenke et al., 1992]), Nocardioides sp. strain CB 22-2 ([http://www.ncbi.nlm.nih.gov/pubmed/10103224|Behrend and Heesche-Wagner, 1999]) and Nocardioides simplex (formerly Arthrobacter) FJ2-1A, ([http://www.ncbi.nlm.nih.gov/pubmed/10217752|Ebert et al., 1999]) elimination of nitrite is thought to proceed through this intermediate. However, [http://www.ncbi.nlm.nih.gov/pubmed/9973345|Rieger et al. (1999)] states this elimination requires an unlikely C-3 to C-2 hydrogen migration. Studies show that C-2 protonation of the hydride species occurs readily at physiological pH and suggests the protonated hydride complex is the reactive intermediate for nitrite elimination to 2-dinitrophenol. Reduction of the aromatic nucleus in 2,4-DNP forms the hydride-DNP Meisenheimer complex. A second pathway involves a two component enzyme system which catalyzes two hydration reactions of picric acid to form a dihydride Meisenheimer-complex ([http://www.ncbi.nlm.nih.gov/pubmed/11882715|Heiss et al. 2002]). The nitro form of this dihydride complex remains as a dead-end metabolite; the aci form undergoes elimination of nitrite, after which the two metabolic pathways of picric acid merge ([http://www.ncbi.nlm.nih.gov/pubmed/11995829|Ebert et al., 2001]). The enzyme catalyzing denitration of the dihydride Meisenheimer-complex of picric acid to form the hydride Meisenheimer-complex of 2,4-dinitrophenol and also the hydrolase enzyme for subsequent reaction have been recently purified ([http://www.ncbi.nlm.nih.gov/pubmed/15128543|Hofmann et al., 2004]). It has been known for more than a decade that 4,6-dinitrohexanoate undergoes further mineralization, with a minor amount remaining as a dead-end metabolite ([http://www.ncbi.nlm.nih.gov/pubmed/1444407|Lenke et al., 1992]). However the further metabolites have not yet been identified.